# Farnesyl pyrophosphate
Organism: Homo sapiens

Receptors in cell-cell communication lists:
1. CYSLTR1 (Cysteinyl leukotriene receptor 1): listed by MEBOCOST; metabolite receptor
2. GPR183 (G protein-coupled receptor 183): listed by MEBOCOST; metabolite receptor
3. LPAR2 (Lysophosphatidic acid receptor 2): listed by MEBOCOST; metabolite receptor
4. MVK (Mevalonate kinase): listed by MEBOCOST; metabolite enzyme
5. SUCNR1 (Succinate receptor 1): listed by MEBOCOST; metabolite receptor